Gluconeogenesis in Legionella pneumophila subsp. pneumophila (strain Philadelphia 1 / ATCC 33152 / DSM 7513)

Class: Carbohydrate biosynthesis

Member: Glucose-6-phosphate isomerase, gene pgi (lpg0759), UniProt Q5ZXH2, EC 5.3.1.9
  alpha-D-glucose 6-phosphate = beta-D-fructose 6-phosphate [RHEA:11816]
  Location: Cytoplasm
  Evidence for the pathway: by sequence model
Member: Triosephosphate isomerase, gene tpiA (lpg2792), UniProt Q5ZRT6, EC 5.3.1.1
  D-glyceraldehyde 3-phosphate = dihydroxyacetone phosphate [RHEA:18585]
  Location: Cytoplasm
  Function: Involved in the gluconeogenesis. Catalyzes stereospecifically the conversion of dihydroxyacetone phosphate (DHAP) to D-glyceraldehyde-3-phosphate (G3P).
  Evidence for the pathway: by sequence model
